MNXR201145: reaction in the MetaNetX namespace

Reaction: 4 S-adenosyl-L-homocysteine + 8 diphosphate + PF1022A + 8 H(+) + 8 AMP = 4 L-leucine + 4 S-adenosyl-L-methionine + 2 (R)-lactate + 8 ATP + 2 (R)-3-phenyllactate
Mass and charge balanced.
Compounds:
- S-adenosyl-L-homocysteine (MNXM1102167; chebi:57856), C14H20N6O5S, charge 0, SMILES NC1=NC=NC2=C1N=CN2[C@@H]1O[C@H](CSCC[C@H]([NH3+])C(=O)[O-])[C@@H](O)[C@H]1O
- diphosphate (MNXM11; chebi:33019), HO7P2, charge -3, SMILES [H]OP(=O)([O-])OP(=O)([O-])[O-]
- PF1022A (MNXM1372908; chebi:180461), C52H76N4O12, charge 0, SMILES CC(C)C[C@H]1C(=O)O[C@H](CC2=CC=CC=C2)C(=O)N(C)[C@@H](CC(C)C)C(=O)O[C@H](C)C(=O)N(C)[C@@H](CC(C)C)C(=O)O[C@H](CC2=CC=CC=C2)C(=O)N(C)[C@@H](CC(C)C)C(=O)O[C@H](C)C(=O)N1C
- H(+) (MNXM1; mnx:PROTON), H, charge 1, SMILES [H+]
- AMP (MNXM728294; chebi:456215), C10H12N5O7P, charge -2, SMILES NC1=NC=NC2=C1N=CN2[C@@H]1O[C@H](COP(=O)([O-])[O-])[C@@H](O)[C@H]1O
- L-leucine (MNXM1106761; chebi:57427), C6H13NO2, charge 0, SMILES CC(C)C[C@H]([NH3+])C(=O)[O-]
- S-adenosyl-L-methionine (MNXM1363767; chebi:59789), C15H23N6O5S, charge 1, SMILES C[S+](CC[C@H]([NH3+])C(=O)[O-])C[C@H]1O[C@@H](N2C=NC3=C2N=CN=C3N)[C@H](O)[C@@H]1O
- (R)-lactate (MNXM1371362; chebi:16004), C3H5O3, charge -1, SMILES C[C@@H](O)C(=O)[O-]
- ATP (MNXM3; chebi:30616), C10H12N5O13P3, charge -4, SMILES NC1=NC=NC2=C1N=CN2[C@@H]1O[C@H](COP(=O)([O-])OP(=O)([O-])OP(=O)([O-])[O-])[C@@H](O)[C@H]1O
- (R)-3-phenyllactate (MNXM726662; chebi:11009), C9H9O3, charge -1, SMILES O=C([O-])[C@H](O)CC1=CC=CC=C1

The same reaction in each source database:
- Rhea 68744: 2 (R)-3-phenyllactate + 2 (R)-lactate + 4 L-leucine + 4 S-adenosyl-L-methionine + 8 ATP = PF1022A + 8 AMP + 4 S-adenosyl-L-homocysteine + 8 diphosphate + 8 H(+)
